# Ascovirus DNA-directed RNA polymerase
KEGG ortholog K26620

[Functional classification]
  KEGG Orthology (KO) > Not Included in Pathway or Brite > Unclassified: genetic information processing > Viral proteins
